Complex: KEOPS complex
Organism: Homo sapiens
Source: CORUM
Cell line: 293T cells
Purification: anti tag coimmunoprecipitation
Reference: PMID 22912744
Synonyms: EKC complex
Functions: telomere maintenance; translation
Disease: Mutations in KEOPS-complex genes cause Galloway-Mowat syndrome (GAMOS), an autosomal-recessive disease characterized by the combination of early-onset nephrotic syndrome (SRNS) and microcephaly with brain anomalies (PMID:28805828).

Subunits (4):
- OSGEP (O-sialoglycoprotein endopeptidase): tRNA N6-adenosine threonylcarbamoyltransferase
- TPRKB (TP53RK binding protein): EKC/KEOPS complex subunit TPRKB
- LAGE3 (L antigen family member 3): EKC/KEOPS complex subunit LAGE3
- TP53RK (TP53 regulating kinase): EKC/KEOPS complex subunit TP53RK
